# Cyclacillin Drug Metabolism Action Pathway (SMP0143430)

Organism: Homo sapiens
Category: Metabolite Pathway / Drug Action

## Compounds and other labels in the diagram
Cyclacillin